Reaction catalysed:
- (2E,6E)-farnesyl diphosphate + H2O = (2E,6E)-farnesol + diphosphate
Rhea reactions: (2E,6E)-farnesyl diphosphate + H2O = (2E,6E)-farnesol + diphosphate (RHEA:27526)
Cofactors recorded on its proteins: Mg(2+) (2), Mn(2+) (1), Zn(2+) (1)
Pathways recorded on its proteins:
- Secondary metabolite biosynthesis; terpenoid biosynthesis (1)
- Plant hormone biosynthesis; gibberellin biosynthesis (1)

Swiss-Prot proteins (3 in 3 organisms):
- Bacillus subtilis (strain 168): yisP (O06728)
- Saccharomyces cerevisiae (strain ATCC 204508 / S288c) (Baker's yeast): PHO8 (P11491)
- Zea mays (Maize): TPS1 (Q84ZW8)

This is EC 3.1.7.6, farnesyl diphosphatase.
Other names: FPP phosphatase
Class: Hydrolases (EC 3.-.-.-) > Acting on ester bonds (EC 3.1.-.-) > Diphosphoric monoester hydrolases (EC 3.1.7.-)
Comments:
- The enzyme is involved in the biosynthesis of acyclic sesquiterpenoids.
